Signalling family: Chemokine
Organism: Homo sapiens
Source: ICELLNET v2

Ligand -> receptor pairs (+ joins subunits):
1. PPBP -> ACKR1 (PMID 22633458)
2. DEFB103A -> CCR2 (PMID 20483750)
3. DEFB103B -> CCR2 (PMID 20483750)
4. DEFB4A -> CCR2 (PMID 20483750)
5. DEFB4B -> CCR2 (PMID 20483750)
6. DEFB106A -> CCR2 (PMID 23938203)
7. DEFB106B -> CCR2 (PMID 23938203)
8. DEFB103A -> CCR6 (PMID 20483750)
9. DEFB103B -> CCR6 (PMID 20483750)
10. DEFB1 -> CCR6 (PMID 10521347, 12149255)
11. DEFB4A -> CCR6 (PMID 10521347, 20483750)
12. DEFB4B -> CCR6 (PMID 10521347, 20483750)

Ligand-side genes: DEFB1 (Beta-defensin 1); DEFB103A (Beta-defensin 103); DEFB103B; DEFB106A (Beta-defensin 106); DEFB106B; DEFB4A (Defensin beta 4A); DEFB4B; PPBP (Platelet basic protein)
Receptor genes: ACKR1 (Atypical chemokine receptor 1); CCR2 (C-C chemokine receptor type 2); CCR6 (C-C chemokine receptor type 6)